L-methionine biosynthesis via de novo pathway in Stutzerimonas stutzeri (strain A1501) (Pseudomonas stutzeri)

Class: Amino-acid biosynthesis

Sub-pathway: L-homoserine from L-aspartate
Step 1 of 3: Aspartate kinase Ask_LysC, gene lysC (PST_1370), UniProt A4VJB4, EC 2.7.2.4
  L-aspartate + ATP = 4-phospho-L-aspartate + ADP [RHEA:23776] PMID:21725014
  Regulation: Allosterically and strongly feedback inhibited by tryptophan. Addition of lysine alone slightly enhances activity. The simultaneous addition of lysine and tryptophan leads to very strong feedback inhibition of the enzyme. The feedback control by tryptophan is reduced in the presence of the compatible solutes hydroxyectoine or ectoine.
  Location: Cytoplasm

Sub-pathway: L-methionine from L-homocysteine (MetE route)
Step 1 of 1: 5-methyltetrahydropteroyltriglutamate--homocysteine methyltransferase, gene metE (PST_2850), UniProt A4VNE5, EC 2.1.1.14
  5-methyltetrahydropteroyltri-L-glutamate + L-homocysteine = tetrahydropteroyltri-L-glutamate + L-methionine [RHEA:21196]
  Cofactors: Zn(2+)
  Evidence for the pathway: by sequence model

Sub-pathway: O-succinyl-L-homoserine from L-homoserine
Step 1 of 1: Homoserine O-succinyltransferase, gene metXS (PST_3970), UniProt A4VRJ2, EC 2.3.1.46
  L-homoserine + succinyl-CoA = O-succinyl-L-homoserine + CoA [RHEA:22008]
  Location: Cytoplasm
  Function: Transfers a succinyl group from succinyl-CoA to L-homoserine, forming succinyl-L-homoserine.
  Evidence for the pathway: by sequence model
